L-asparagine biosynthesis in Bos taurus (Bovine)

Class: Amino-acid biosynthesis

Sub-pathway: L-asparagine from L-aspartate (L-Gln route)
Step 1 of 1: Asparagine synthetase [glutamine-hydrolyzing], gene ASNS, UniProt Q1LZA3, EC 3.5.1.2, 6.3.5.4
  L-aspartate + L-glutamine + ATP + H2O => L-asparagine + L-glutamate + AMP + diphosphate + H(+) [RHEA:12228]
  L-glutamine + H2O => L-glutamate + NH4(+) [RHEA:15889]
  L-aspartate + NH4(+) + ATP => L-asparagine + AMP + diphosphate + H(+) [RHEA:11372]
